Metabolic changes in immune cells based on inflammation status
Systemic Immuno-metabolic alterations in chronic obstructive pulmonary disease (COPD). Amit R Agarwal, et al. Respir Res. 2019;20:171. PMC6668083, F1

Metabolic changes in immune cells based on inflammation status. Glucose is the principle substrate used by effector cells such as neutrophils and M1 macrophages for the generation of energy. These are also the cells which are the first-responders to initiate an inflammatory response and thus pro-inflammatory in nature. Fatty acid oxidation is the predominant energy generation pathway used by the naïve and tolerant cells such as M2 macrophages and T memory/regulatory cells. These cells are generally involved in resolving the inflammation and thus are anti-inflammatory in nature
